Relations of Homo sapiens STEAP1B-AS1 in Comparative Toxicogenomics Database, through Pathway Commons

STEAP1B-AS1 is affected by gold molecular entity [PMID 34973136].